CYP2F2P (Homo sapiens): relations recorded in Comparative Toxicogenomics Database

CYP2F2P is affected by acrylamide [PMID 32763439].